fatty acid elongase 3
KEGG ortholog K10246
Symbol: ELO3
EC: 2.3.1.199

Reactions catalysed:
- Malonyl-CoA + Palmitoyl-CoA <=> 3-Oxostearoyl-CoA + CoA + CO2 (R07758)
- Hexadecanoyl-[acp] + Malonyl-[acyl-carrier protein] <=> 3-Oxostearoyl-[acp] + Acyl-carrier protein + CO2 (R07762)
- Malonyl-CoA + Acyl-CoA <=> 3-Oxoacyl-CoA + CoA + CO2 (R09419)
- Very-long-chain acyl-CoA + Malonyl-CoA <=> Very-long-chain 3-oxoacyl-CoA + CO2 + CoA (R10825)

Pathways:
- Fatty acid elongation (map00062)
- Biosynthesis of unsaturated fatty acids (map01040)
- Metabolic pathways (map01100)
- Biosynthesis of secondary metabolites (map01110)
- Fatty acid metabolism (map01212)

Modules:
- Fatty acid elongation in endoplasmic reticulum (M00415)

Functional classification:
- KEGG Orthology (KO) > Brite Hierarchies > Protein families: metabolism > Lipid biosynthesis proteins
- Enzymes > 2. Transferases > 2.3  Acyltransferases > 2.3.1  Transferring groups other than aminoacyl groups > 2.3.1.199  very-long-chain 3-oxoacyl-CoA synthase
- Lipid biosynthesis proteins > Elongase > LCFA

Genes in model organisms:
- Saccharomyces cerevisiae (budding yeast): ELO3
- Schizosaccharomyces pombe (fission yeast): elo2

Cross-references:
- GO: 0009922

References:
- Oh CS et al. ELO2 and ELO3, homologues of the Saccharomyces cerevisiae ELO1 gene, function in fatty acid elongation and are required for sphingolipid formation. J Biol Chem 272:17376-84 (1997) PMID:9211877
